NsrR regulon
Bacillus amyloliquefaciens FZB42, RegPrecise 3

Biological process: Nitrosative stress response
Effector: Nitric oxide
Regulator family: Rrf2
Regulator locus tag: RBAM_009640
Regulog: NsrR - Bacillales
Regulator type: Transcription factor
Regulation mode: repressor
Size: 4 genes in 2 operons
Method: comparative genomics reconstruction; positions are relative to the first gene's start codon

Regulated operons:
Operon hmp
  Sites: TAAAGATTCATTTTAAATATATCTTTT at -92 (score 6.7); TAAAGATATATTGAAAATACATCTTTA at -45 (score 7.3)
  hmp (RBAM_028210): Flavohemoprotein
Operon nasD-nasE-nasF
  Site: ATAACATGCACCTTAAATATTTGTTTT at -73 (score 5.8)
  nasD (RBAM_003510): Nitrite reductase [NAD(P)H] large subunit (EC 1.7.1.4)
  nasE (RBAM_003500): Nitrite reductase [NAD(P)H] small subunit (EC 1.7.1.4)
  nasF (RBAM_003490): Uroporphyrinogen-III methyltransferase (EC 2.1.1.107) / Uroporphyrinogen-III synthase (EC 4.2.1.75)
